Pathway figure: M(6)A biological functions
Paper: The therapeutic potential of RNA m(6)A in lung cancer. Jingran Yu, et al. Cell Commun Signal. 2024;22(NA). PMC11687105, F1
Text mining of the figure suggests these Homo sapiens genes: FOXM1, POLK, KIT, SOX2, NANOG, NPNT, SOHLH1, EIF4G2, PABPC1, CCND1, ABCC10, YTHDF2, ATG5, ATG7, YTHDF1, FTO, BDNF, VIRMA, CISH, SOCS1, SOCS3, MTOR, SOCS2, BHLHE41, CXCR2, CXCL1, FASN, FGF16

Caption: Schematic diagram of m(6)A biological functions. As the most common RNA modification, m(6)A is involved in a variety of normal physiological and disease pathological processes: ① Transcriptor zinc finger protein 217 (ZFP217) can reduce the binding of METTL3 to other RNAs by interacting with METTL3, thereby reducing m(6)A modification of the mRNA of key stem cell regulatory factors including Nanog, Sox2, Klf4, and c-Myc. This promotes their translation and increases protein levels, ultimately promoting and maintaining embryonic stem cell (ESC) pluripotency and somatic cell reprogramming. ② METTL3-mediated m(6)A modification of intracellular transcripts can recruit Pol κ to DNA damage sites caused by UV, thereby accelerating DNA damage repair to promote cell survival. ③ METTL3-mediated m(6)A modification can regulate the selective splicing of spermatogenesis-related transcription factor SOHLH1 mRNA, which increases its protein expression and up-regulates Kit protein expression, ultimately activating spermatogonia differentiation and spermatogenesis-related signal transduction. ④ The increase in intracellular ROS mediated by loss of expression of the circadian clock determinant Bmal1 can increase PPAR-α mRNA m(6)A through METTL3-YTHDF2, promoting its degradation and reducing protein expression, ultimately damaging liver lipid metabolism and leading to lipid accumulation. ⑤ METTL3 can promote the translation and stability of nephronectin (NPNT) mRNA by increasing NPNT mRNA m(6)A, thereby up-regulating NPNT protein levels. Elevated NPNT can further increase the number of muscle cells, expand the diameter of myotubes, and delay skeletal muscle atrophy and myotube aging, thereby maintaining the stability of muscle tissue and conferring skeletal muscle resistance to degeneration caused by aging. ⑥ High expression of METTL3 promotes m(6)A modification of Cyclin D1 (CCND1) mRNA. YTHDF3 recognizes and binds to the m(6)A modification site of CCND1 mRNA, recruiting cytoplasmic 1 like protein (PABPC1L) and eIF4G2 to promote its translation. This increases its protein level, ultimately promoting hematopoietic stem cell remodeling, differentiation, and self-renewal. ⑦ METTL3 overexpression can increase suppressor of cytokine signaling 2(SOCS2) mRNA m(6)A, induce its degradation, and inhibit protein expression in a YTHDF2-dependent manner. This promotes proliferation, migration, and colony formation in liver cancer cells, thereby accelerating the progression of liver cancer. ⑧ METTL3 overexpression can promote BHLHE41 mRNA m(6)A and translation in colorectal cancer (CRC) cells, thereby up-regulating expression of the basic helix-loop-helix family member e41 (Bhlhe41) and inducing CXCL1 transcription, expression, and secretion. Increased CXCL1 then recruits MDSC and inhibits anti-tumor immune responses of CD8( +) T cells and NK cells. ⑨ The increased expression of METTL3 in hepatocytes can promote the stability of fatty acid synthase (Fasn) mRNA m(6)A and up-regulate its protein level. This enhances fatty acid metabolism and reduces insulin sensitivity, ultimately contributing to obesity and type 2 diabetes (T2D). ⑩ Increased expression of METTL3 in cardiomyocytes can promote m(6)A- and YTHDF2-dependent degradation of FGF16 mRNA, down-regulate its protein expression, and ultimately inhibit cardiomyocyte proliferation and differentiation, which is detrimental to myocardial injury repair and heart regeneration. ⑪ Insufficient expression of METTL 3 in naive T cells can reduce the levels of m(6)A in mRNAs including SOCS1, SOCS3, and CISH. It also delays their decay, increases their protein levels, which inhibits IL-7-mediated JAK-STAT5 activation. This ultimately impairs T cell proliferation and differentiation and disrupts T cell homeostasis. ⑫ During embryonic development, METTL3-mediated zygotic genome activation (ZGA) and m(6)A enrichment of murine ERV-like (MERVL, 2-cell stage transposon), VIRMA-mediated maternal transposon (MTA), and MERVL m(6)A are increased, promoting the maternal-to-zygotic transition (MZT) process. As a result, the oocyte completes cell fate transition and ultimately maintains normal development of the preimplantation embryo. ⑬ After the fetus is born, the high expression of FTO in its brain tissue can maintain the m(6)A modification of brain-derived neurotrophic factor (BDNF) mRNA and up-regulate its protein expression. This activates the PI3K/AKT/mTOR signaling pathway, ultimately promoting the proliferation of neural stem cells, neuronal differentiation, and maintenance of normal brain development and intellectual development. ⑭ FTO can induce m(6)A in the mRNA of key autophagy regulators such as ATG5 and ATG7, increasing their mRNA stability and protein expression and ultimately promoting autophagy and adipogenesis. ⑮ Overexpression of FTO in lung cancer tissue can enhance the removal of m(6)A from ABCC10 mRNA, thereby promoting its stability and protein expression. This ultimately accelerates cell growth and enhances gefitinib resistance. ⑯ Overexpressed YTHDF1 in breast cancer tissues recognizes and binds to m(6)A-labeled FoxM1 mRNA and promotes its translation. Elevated FoxM1 then promotes cell proliferation, EMT, metastasis, and invasion, ultimately leading to cancer progression
